Glucose-1-phosphate (cpd00089) in ModelSEED biochemistry

formula C6H11O9P, charge -2, mass 259.0; SMILES O=P([O-])([O-])O[C@H]1O[C@H](CO)[C@@H](O)[C@H](O)[C@H]1O; InChIKey HXXFSFRBOHSIMQ-VFUOTHLCSA-L

Synonyms: Cori ester; D-Glucose 1-phosphate; D-Glucose alpha-1-phosphate; D-Glucose1-phosphate; D-glucose 1-phosphate; D-glucose-1-phosphate; D-glucose-alpha-1-phosphate; alpha-D-Glucose 1-phosphate

KEGG C00103; MetaCyc GLC-1-P; ChEBI 58601; BiGG g1p

Formed in:
- H2O + UDP-glucose => 2 H+ + Glucose-1-phosphate + UMP (rxn00212, EC 3.6.1.45, 3.6.1.8)
- Phosphate + Sucrose <=> D-Fructose + Glucose-1-phosphate (rxn00577, EC 2.4.1.7)
- H2O + ADPglucose => AMP + 2 H+ + Glucose-1-phosphate (rxn00697, EC 3.6.1.21)
- Phosphate + CELB <=> D-Glucose + Glucose-1-phosphate (rxn00698, EC 2.4.1.20)
- Phosphate + Laminariaceae <=> D-Glucose + Glucose-1-phosphate (rxn00699, EC 2.4.1.31)
- UDP-glucose + D-Galactose 1-phosphate <=> UDP-galactose + Glucose-1-phosphate (rxn00701, EC 2.7.7.12)
- H2O + GDP-glucose => 2 H+ + Glucose-1-phosphate + GMP (rxn00919, EC 3.6.1.21)
- H2O + Glycoprotein 6-(D-glucose-1-phospho)-D-mannose <=> H+ + Glucose-1-phosphate + Glycoprotein D-mannose (rxn02919, EC 3.1.4.51)
- Phosphate + TRHL <=> D-Glucose + Glucose-1-phosphate (rxn05026, EC 2.4.1.231)
- 2 Phosphate [inside] + Glucose-1-phosphate [outside] <=> 2 Phosphate [outside] + Glucose-1-phosphate [inside] (rxn05562)
- Phosphate + Glycogen <=> Glucose-1-phosphate + glycogen(n-1) (rxn05740)
- Phosphate => Glucose-1-phosphate (rxn06049, EC 2.4.1.1, 2.4.1.30)
- Phosphate + Starch <=> Glucose-1-phosphate + Amylose (rxn06096, EC 2.4.1.1)
- Phosphate => D-Fructose + Glucose-1-phosphate (rxn07013, EC 2.4.1.7)
- Phosphate => D-Glucose + Glucose-1-phosphate (rxn07023, EC 2.4.1.20, 2.4.1.31)
- 2 Phosphate => 2 Glucose-1-phosphate (rxn07026, EC 2.4.1.139)
- Glucose-1-phosphate [inside] <=> Glucose-1-phosphate [outside] (rxn08545)
- Phosphate + branching glycogen <=> Glucose-1-phosphate (rxn08611, EC 2.4.1.1)
- Phosphate + Maltopentaose <=> Glucose-1-phosphate + Maltotetraose (rxn08941)
- Phosphate + Maltohexaose <=> Glucose-1-phosphate + Maltopentaose (rxn08942)
- Phosphate + Maltoheptaose <=> Glucose-1-phosphate + Maltohexaose (rxn08943)
- Phosphate + branching glycogen <=> Glucose-1-phosphate + glycogen(n-1)branch (rxn10363, EC 2.4.1.1)
- Phosphate + Maltose <=> D-Glucose + Glucose-1-phosphate (rxn11139)
- Phosphate + amylose(n-1) <=> Glucose-1-phosphate + Amylose (rxn11163)
- D-Glucose + Phosphoramidate => NH3 + Glucose-1-phosphate (rxn12157, EC 2.7.1.62)
- H+ [outside] + Glucose-1-phosphate [outside] <=> H+ [inside] + Glucose-1-phosphate [inside] (rxn12582)
- Phosphate + alpha-Cellobiose <=> Glucose-1-phosphate + alpha-D-Glucose (rxn15097, EC 2.4.1.20)
- Phosphate + beta-Cellobiose <=> Glucose-1-phosphate + beta-D-Glucose (rxn15098, EC 2.4.1.20)
- Phosphate + Laminariaceae <=> Glucose-1-phosphate + beta-D-Glucose (rxn15100, EC 2.4.1.31)
- Phosphate + Laminariaceae <=> Glucose-1-phosphate + alpha-D-Glucose (rxn15101, EC 2.4.1.31)
- Phosphate + 1,3-beta-Glucan <=> Glucose-1-phosphate (rxn15555, EC 2.4.1.30, 2.4.1.97)
- Phosphate + Cellulose <=> Glucose-1-phosphate (rxn15556, EC 2.4.1.49)
- Phosphate + Amylose <=> Glucose-1-phosphate (rxn15563, EC 2.4.1.1)
- Phosphate + CELB <=> Glucose-1-phosphate + beta-D-Glucose (rxn15566, EC 2.4.1.20)
- Phosphate + CELB <=> Glucose-1-phosphate + alpha-D-Glucose (rxn15567, EC 2.4.1.20)
- Phosphate + Dextrin <=> Glucose-1-phosphate + Amylose (rxn15594, EC 2.4.1.1)
- beta-D-Glucose + Phosphoramidate => NH3 + Glucose-1-phosphate (rxn15740, EC 2.7.1.62)
- Phosphoramidate + alpha-D-Glucose => NH3 + Glucose-1-phosphate (rxn15741, EC 2.7.1.62)
- Phosphate + GDP-glucose <=> GDP + H+ + Glucose-1-phosphate (rxn16598, EC 2.7.7.78)
- Phosphate + Cellodextrins <=> Glucose-1-phosphate + 1-4-beta-D-Glucan (rxn19279, EC 2.4.1.49)
- D-Galactose 1-phosphate + UDP-GLUCOSE <=> UDP-galactose + Glucose-1-phosphate (rxn19753, EC 2.7.7.12)
- Phosphate + Glycogens <=> Glucose-1-phosphate + CPD0-971 (rxn19864, EC 2.4.1.1)
- Phosphate + Glycogens <=> Glucose-1-phosphate + Maltotetraose (rxn19869, EC 2.4.1.1)
- Phosphate + CPD0-1027 <=> Glucose-1-phosphate (rxn25316, EC 2.4.1.1)
- Phosphate + Maltotetraose <=> Glucose-1-phosphate + Amylotriose (rxn26127, EC 2.4.1.1)
- Phosphate + Sucrose <=> Glucose-1-phosphate + beta-D-Fructose (rxn27255, EC 2.4.1.7)
- Phosphate + Maltotetraose <=> Glucose-1-phosphate + CPD-1790 (rxn27981, EC 2.4.1.1)
- Phosphate + Long-linear-glucans <=> Glucose-1-phosphate (rxn28262, EC 2.4.1.1)
- Phosphate [inside] + Glucose-1-phosphate [outside] <=> Phosphate [outside] + Glucose-1-phosphate [inside] (rxn34217)
- 73 H2O + 225 Phosphate + starch n=300 repeat units (80 repeat units amylose, 220 repeat units amylopectin, corresponds to maize starch) <=> 75 D-Glucose + 225 Glucose-1-phosphate (rxn34268)
- 48 H2O + 250 Phosphate + starch n=300 repeat units (80 repeat units amylose, 220 repeat units amylopectin, corresponds to maize starch) <=> 50 D-Glucose + 250 Glucose-1-phosphate (rxn34269)
- 49 H2O + 250 Phosphate + starch n=300 repeat units (80 repeat units amylose, 220 repeat units amylopectin, corresponds to maize starch) <=> 250 Glucose-1-phosphate + 50 alpha-D-Glucose (rxn35507)
- 49 H2O + 250 Phosphate + starch n=300 repeat units (80 repeat units amylose, 220 repeat units amylopectin, corresponds to maize starch) <=> 250 Glucose-1-phosphate + 50 beta-D-Glucose (rxn35508)
- 74 H2O + 225 Phosphate + starch n=300 repeat units (80 repeat units amylose, 220 repeat units amylopectin, corresponds to maize starch) <=> 225 Glucose-1-phosphate + 75 alpha-D-Glucose (rxn35509)
- 74 H2O + 225 Phosphate + starch n=300 repeat units (80 repeat units amylose, 220 repeat units amylopectin, corresponds to maize starch) <=> 225 Glucose-1-phosphate + 75 beta-D-Glucose (rxn35510)
- UDP-glucose + D-Galactose 1-phosphate <=> Glucose-1-phosphate + UDP-D-galactopyranose (rxn37681, EC 2.7.7.12)
- H2O + UDP-galactose => 2 H+ + Glucose-1-phosphate + UMP (rxn38996, EC 3.6.1.45)
- H2O + UDP-GLUCOSE => 2 H+ + Glucose-1-phosphate + UMP (rxn38997, EC 3.6.1.45)
- Phosphate + TRHL <=> Glucose-1-phosphate + alpha-D-Glucose (rxn39802, EC 2.4.1.231)
- Phosphate + 2-O-(alpha-D-Glucopyranosyl)-D-glycerate <=> Glucose-1-phosphate + Glycerate (rxn40579, EC 2.4.1.352)
- Phosphate + Celloheptaose <=> Glucose-1-phosphate + Maltohexaose (rxn41610)
- Phosphate + 2-(alpha-D-glucopyranosyl)glycerol <=> Glucose-1-phosphate + Glycerol (rxn42666, EC 2.4.1.dr)
- Phosphate + 4-O-beta-D-glucopyranosyl-D-gluconate <=> Glucose-1-phosphate + GLCN (rxn43135, EC 2.4.1.321)
- H2O + Glycoprotein 6-(D-glucose-1-phospho)-D-mannose <=> H+ + Glucose-1-phosphate + b-D-mannosyl-R (rxn47135, EC 3.1.4.51)
- Phosphate + 6-Phosphosucrose <=> Glucose-1-phosphate + beta-D-Fructose 6-phosphate (rxn47869, EC 2.4.1.329)
- Phosphate + alpha-maltopentaose <=> Glucose-1-phosphate + alpha-maltotetraose (rxn49904)
- Phosphate + alpha-maltohexaose <=> Glucose-1-phosphate + alpha-maltopentaose (rxn49905)
- Phosphate + alpha-maltoheptaose <=> Glucose-1-phosphate + alpha-maltohexaose (rxn49906)
- Phosphate + alpha-maltotetraose <=> Glucose-1-phosphate + alpha-maltotriose (rxn49907)
- Phosphate + [(1->2)-beta-D-glucosyl](n) <=> Glucose-1-phosphate + [(1->2)-beta-D-glucosyl](n-1) (rxn52491)
- GDP-glucose + D-Mannose1-phosphate <=> GDP-mannose + Glucose-1-phosphate (rxn56003)
- Phosphate + solabiose <=> Glucose-1-phosphate + D-Galactose (rxn57092)
- Phosphate + CPD0-1027 <=> Glucose-1-phosphate + Amylotriose (rxn60615)
- Phosphate + beta-D-glucosyl-(1->4)-D-galactose <=> Glucose-1-phosphate + Galactose (rxn60627)
- Phosphate + CPD-3602 <=> Glucose-1-phosphate + CPD-3602 (rxn60819)
- Phosphate + 1-3-beta-D-Glucans <=> Glucose-1-phosphate + 1-3-beta-D-Glucans (rxn60820)
- Phosphate + Maltodextrins <=> Glucose-1-phosphate + Maltodextrins (rxn60821)
- Phosphate + Linear-Malto-Oligosaccharides <=> Glucose-1-phosphate + Linear-Malto-Oligosaccharides (rxn60822)
- Phosphate + 1-2-Beta-D-Glucans <=> Glucose-1-phosphate + 1-2-Beta-D-Glucans (rxn60823)
- Phosphate + 1-4-alpha-D-Glucan <=> Glucose-1-phosphate + 1-4-alpha-D-Glucan (rxn60824)
Consumed in:
- 2 Glucose-1-phosphate <=> D-Glucose + D-glucose-1,6-biphosphate (rxn00013, EC 2.7.1.41)
- UTP + H+ + Glucose-1-phosphate <=> PPi + UDP-glucose (rxn00213, EC 2.7.7.9)
- H2O + Glucose-1-phosphate => Phosphate + D-Glucose (rxn00221, EC 3.1.3.10)
- Glucose-1-phosphate + Riboflavin <=> D-Glucose + FMN (rxn00393, EC 2.7.1.42)
- ATP + H+ + Glucose-1-phosphate <=> PPi + ADPglucose (rxn00695, EC 2.7.7.27)
- ATP + H+ + Glucose-1-phosphate <=> ADP + alpha-D-glucose-1,6-biphosphate (rxn00696, EC 2.7.1.10)
- GTP + H+ + Glucose-1-phosphate <=> PPi + GDP-glucose (rxn00700, EC 2.7.7.34)
- CTP + H+ + Glucose-1-phosphate <=> PPi + CDP-glucose (rxn00702, EC 2.7.7.33)
- H2O + 2 Glucose-1-phosphate <=> 2 Phosphate + Maltose (rxn00703, EC 2.4.1.139)
- Glucose-1-phosphate <=> D-glucose-6-phosphate (rxn00704, EC 5.4.2.2, 5.4.2.5)
- 2 H+ + 2 Glucose-1-phosphate <=> D-Glucose + alpha-D-glucose-1,6-biphosphate (rxn00705, EC 2.7.1.41)
- H+ + Glucose-1-phosphate + 1,3-Bisphospho-D-glycerate <=> 3-Phosphoglycerate + alpha-D-glucose-1,6-biphosphate (rxn01215, EC 2.7.1.106)
- H+ + Glucose-1-phosphate + TTP <=> PPi + dTDPglucose (rxn01675, EC 2.7.7.24)
- Glucose-1-phosphate + NTP + Activated methyl group + Amino group donor <=> Phosphate + NDP-N-methyl-L-glucosamine (rxn06928)
- ATP + Glucose-1-phosphate <=> ADP + ADP-D-glucose (rxn11054)
- ADP + H+ + Glucose-1-phosphate <=> Phosphate + ADPglucose (rxn12158, EC 2.7.7.36)
- Glucose-1-phosphate <=> beta-D-Glucose 6-phosphate (rxn12204, EC 5.4.2.2)
- Glucose-1-phosphate => Phosphate + Glycogen (rxn13299, EC 2.4.1.1)
- H2O + Glucose-1-phosphate => Phosphate + beta-D-Glucose (rxn15030, EC 3.1.3.10)
- Glucose-1-phosphate + Riboflavin <=> FMN + beta-D-Glucose (rxn15051, EC 2.7.1.42)
- Glucose-1-phosphate + Riboflavin <=> FMN + alpha-D-Glucose (rxn15052, EC 2.7.1.42)
- H2O + Glucose-1-phosphate => Phosphate + alpha-D-Glucose (rxn15095, EC 3.1.3.10)
- H2O + 2 Glucose-1-phosphate <=> 2 Phosphate + alpha-Maltose (rxn15102, EC 2.4.1.139)
- UTP + H+ + Glucose-1-phosphate <=> PPi + UDP-GLUCOSE (rxn19777, EC 2.7.7.9)
- H2O + Glucose-1-phosphate <=> Phosphate + D-Glucose (rxn19811, EC 3.1.3.10)
- 2 Glucose-1-phosphate <=> beta-D-Glucose + D-glucose-1,6-biphosphate (rxn19813, EC 2.7.1.41)
- Glucose-1-phosphate <=> alpha-D-Glucose 6-phosphate (rxn20583, EC 5.4.2.2)
- Glucose-1-phosphate <=> beta-D-Glucose 1-phosphate (rxn20993)
- Glucose-1-phosphate + Nucleoside-Triphosphates <=> PPi + NDP-alpha-D-glucoses (rxn22294, EC 2.7.7.-)
- Glucose-1-phosphate + GDP-L-galactose <=> GDP-glucose + alpha-L-galactose-1-phosphate (rxn26760, EC 2.7.7.69)
- Glucose-1-phosphate + GDP-L-galactose <=> GDP-glucose + L-Galactose 1-phosphate (rxn33631)
- 50 ATP + 50 Glucose-1-phosphate <=> 50 ADP + 50 PPi + Starch (rxn33894, EC 2.7.7.27)
- 50 Glucose-1-phosphate + 50 Uracil Triphosphate <=> 50 PPi + Starch + 50 Uracil Diphosphate (rxn33895, EC 2.7.7.9)
- Glucose-1-phosphate + Uracil Triphosphate <=> PPi + UDP-glucose (rxn33932, EC 2.7.7.9)
- ATP + Glucose-1-phosphate <=> ADP + H+ + D-glucose-1,6-biphosphate (rxn39278, EC 2.7.1.10)
- 2 Glucose-1-phosphate <=> D-glucose-1,6-biphosphate + alpha-D-Glucose (rxn39279)
- Glucose-1-phosphate + 1,3-Bisphospho-D-glycerate <=> H+ + 3-Phosphoglycerate + D-glucose-1,6-biphosphate (rxn39305, EC 2.7.1.106)
- Glucose-1-phosphate + ADPglucose <=> ADP + H+ + alpha-Maltose 1-phosphate (rxn41609, EC 2.4.1.342)
- Glucose-1-phosphate + [Pyruvate kinase] phosphate <=> D-glucose-1,6-biphosphate + Myosin light chain (rxn46990)
- GTP + H+ + Glucose-1-phosphate <=> PPi + GDP-D-glucose (rxn48641)
- CTP + H+ + Glucose-1-phosphate <=> PPi + CDP-D-glucose (rxn49194)
- Glucose-1-phosphate + O-phospho-L-seryl-[protein] <=> D-glucose-1,6-biphosphate + L-seryl-[protein] (rxn56589)